# ykuNOP

Organism: Bacillus subtilis 168
Source: DBTBS 4.1

Genes
Genes Synonyms Direction Genome position Function COG ID
ykuN
+ 1487038..1487514 COG0716C
ykuO
+ 1487504..1488397

 
ykuP
+ 1488413..1488868 COG0716C

Operon evidence: Northern blotting (1.9 kb transcript)
Reference: Baichoo N, et al. (2002), Reents H, et al. (2006)

Promoters

Binding factor Regulation Location Absolute position Binding seq.(cis-element) Experimental evidence
Fur Negative -47:-6 1486950..1486991 TTTATTTATCTGTTGACAATGAAAATCATTATCATTTAAAGT Baichoo N, et al. (2002): FT
Fur Negative -10:+32 1486987..1487028 AAAGTGATACATATGATATTGAAAATCATTATCAACTAATGG Baichoo N, et al. (2002): FT
SigA Promoter -44:+5 1486953..1487001 ATTTATCTGTTGACAATGAAAATCATTATCATTTAAAGTGATACATATG Baichoo N, et al. (2002): HM PE

Terminator

No Data
